MNXR159669: Monogalactosyldiacylglycerol synthase(14:0/16:0)

Reaction: 1,2-Diacyl-sn-glycerol(14:0/16:0) + UDP-alpha-D-galactose = 1,2-Diacyl-3-O-galactosyl-sn-glycerol(14:0/16:0) + UDP
Not balanced or not checked.

The same reaction in each source database:
- BiGG MGDGS_MYRS_PALM_c (Monogalactosyldiacylglycerol synthase(14:0/16:0)): H+ + UDP C9H11N2O12P2 + 1,2-Diacyl-3-O-galactosyl-sn-glycerol(14:0/16:0) = UDPgalactose + 1,2-Diacyl-sn-glycerol(14:0/16:0)
- BiGG MGDGS_MYRS_PALM_h (Monogalactosyldiacylglycerol synthase(14:0/16:0)): H+ + UDP C9H11N2O12P2 + 1,2-Diacyl-3-O-galactosyl-sn-glycerol(14:0/16:0) = UDPgalactose + 1,2-Diacyl-sn-glycerol(14:0/16:0)
